Pathway figure: Norcholic Acid Promotes Tumor Progression and Immune Escape by Regulating Farnesoid X Receptor in Hepatocellular Carcinoma
Paper: Norcholic Acid Promotes Tumor Progression and Immune Escape by Regulating Farnesoid X Receptor in Hepatocellular Carcinoma. Yihang Gong, et al. Front Oncol. 2021;11:711448. PMC8648605, F6
Automatic matches of the figure's words to Homo sapiens gene names (unchecked): RAB27A, NDUFA13, CD4

Caption: Schematic showing the novel bile acid-mediated immune microenvironment in HCC progression. Considering our study results, we propose a model involving NorCA in HCC development. First, NorCA interacts with HCC cells to promote their ability to express PD-L1 through the FXR-SHP pathway. Second, NorCA enhances the synthesis and secretion of Exos from HCC cells by regulating NSMase and RAB27A. Third, N-Exos have the potential to create an immunosuppressive microenvironment by regulating the function of CD4+ T cell, thus creates beneficial conditions for tumor development.
